Mitochondrial transcription initiation
Signed pathway graph from Reactome. Organism: Homo sapiens.

TFAM:mitochondrial promoter complex is a complex of TFAM
POLRMT:TFB2M:TFAM:mitochondrial promoter complex is a complex of POLRMT:TFB2M complex, TFAM:mitochondrial promoter complex

Genes (3): POLRMT, TFAM, TFB2M